SynGO synapse annotation of Rpl22
Organism: Mus musculus
Type: Gene Ontology causal activity model
Rationale: The paper uses the RiboTag-mouse (epitope tagged mouse RPL22) to visualize axonal translation in the visual system. Fig. 1 shows the localization of ribosomes in axon terminals of the superior colliculus. Furthermore the paper characterizes two distinct transcriptomes and transcriptome changes in axon terminals and the soma. 13/10/2017 Pim - Direct role of RPL22 is not show in this paper, but based on well known role of the protein in translation and the author intent. - The direct relevance for synapses is not shown directly, but inferred from analysis of the types of mRNA's that are present in axonal ribosomes. Literal: "Reassuringly, analysis with the cellular component category showed that axon-enriched mRNAs generally encode proteins that are already known to function in axons, growth cones, and ***synapses*** (Figures 3B and andS3B).S3B). In contrast, mRNAs encoding nuclear proteins (e.g., modifier of chromatin structures) are depleted from axonal translatome." (emphasis added) - The 'modulating synaptic transmission' part of selected term 'regulation of translation at presynapse, modulating synaptic transmission (GO:0099577)' is not shown in the paper. We will see if a term 'regulation of translation at presynapse' can be implemented in the SynGO slim and this ticket will be addapted accordingly.. Experimental description: In order to isolate mRNAs translated in RGC axon terminals in the SC in vivo, we used the RiboTag knock-in mouse line (p. 182). 13/10/2017 Pim - The ribotag mouse expresses a HA-tagged version of the exisiting mouse RPL22 gene.
Gene products: Rpl22

Annotated activities:
1. activity of Rpl22 [PMID 27321671]
   part of: translation at presynapse (occurs in glutamatergic synapse (part of retina)) [PMID 27321671]